Automatic matches of the figure's words to Homo sapiens gene names (unchecked): ATR, ACE, ACE2

Caption: Diagram depicting pathways of synthesis and degradation of angiotensins in classical and nonclassical RAS, with respective receptors for each bioactive peptide. Classical RAS is defined as the ACE–Ang II–AT1R axis; the nonclassical RAS is composed of the ACE2–Ang1‐7–MasR axis, further metabolism of Ang1‐7, and the angiotensin 2‐8/angiotensin 3‐8 pathway. The main degradative pathway of Ang II in humans is through the sequential actions of plasma aminopeptidases A and N. AT1‐2‐4Rs, angiotensin type 1‐2‐4 receptors; MRGD, Mas‐related G protein‐coupled receptor member D.
Paper: COVID‐19 and Liver Cirrhosis: Focus on the Nonclassical Renin‐Angiotensin System and Implications for Therapy. Giovanni Sansoè, et al. Hepatology. 2021 Feb 1 ;74(2):1074-1080. PMC8013494, F1
Pathway figure: COVID‐19 and Liver Cirrhosis: Focus on the Nonclassical Renin‐Angiotensin System and Implications for Therapy
